One subsystem of iAM_Pv461, a genome-scale metabolic model of Plasmodium vivax Sal-1: 1 reaction and 3 genes.
The model file names no subsystems; reactions are grouped by the subsystem or pathway that their identifiers have in BiGG, VMH, KEGG or MetaCyc, so a group may be only a fragment of its pathway.

reaction | equation | compartment | EC | gene rule | PMID
Succinate dehydrogenase (ubiquinone) | Ubiquinone-8 + Succinate ⇌ Fumarate + Ubiquinol-8 | mitochondria | - | PVX_111005 and PVX_123345 and PVX_113690 | -

Subsystem: TCA cycle;Oxidative phosphorylation